Glycerophospholipid metabolism in Streptococcus uberis (strain ATCC BAA-854 / 0140J)

Class: Membrane lipid metabolism

Member: Glycerol-3-phosphate dehydrogenase [NAD(P)+], gene gpsA (SUB1691), UniProt B9DVX9, EC 1.1.1.94
  dihydroxyacetone phosphate + NADH + H(+) => sn-glycerol 3-phosphate + NAD(+) [RHEA:11092]
  dihydroxyacetone phosphate + NADPH + H(+) => sn-glycerol 3-phosphate + NADP(+) [RHEA:11096]
  Location: Cytoplasm
  Evidence for the pathway: by sequence model
